MS40
Type: synthetic organic

Targets:
- cereblon [CRBN] (binding; pKd 4.8; human; PMID 35525905)
- WD repeat domain 5 [WDR5] (inhibitor, binding; pKd 6.9; human; PMID 35525905)